Pathway figure: Microbiota and Colorectal Cancer: From Gut to Bedside
Paper: Microbiota and Colorectal Cancer: From Gut to Bedside. Miguel Silva, et al. Front Pharmacol. 2021;12:760280. PMC8514721, F1
Candidate Homo sapiens genes, from OCR of the figure and alias matching: GALT, STAT3, IL18

Caption: Role of the gut microbiota under homeostatic conditions and in different stages of CRC development as well as its relevance and potential in conventional and future therapy options. (A) In the healthy gut, bacteria are essential for the digestive process by breaking down complex foods into metabolites that can be absorbed by the human organism. Carbohydrates are converted by bacteria into short-chain fatty acids (SCFAs) which are an energy source that can be absorbed by the human gut. The intestine is “equipped” with a plethora of mechanisms that synergistically act to help maintain a healthy microbiome composition and to separate fungi and bacteria from the host cells. Goblet cells produce mucus that serve as physical barrier keeping bacteria separated from epithelial cells and Paneth cells kill opportunistic pathogens by the secretion of antimicrobial peptides (AMPs). Microfold cells (M cells) are found in the gut-associated lymphoid tissue (GALT) of the Peyer’s patches and can translocate B and T cells to the intestinal lumen in order to kill bacteria. They can also present bacterial antigens to dendritic cells (DC) and elicit an IgA-specific immune response. (B) In the transformation of normal to malignant tissue, microbiota is dysregulated (dysbiosis) and activate several cell-intrinsic mechanisms that fuel tumour progression. Microbe- and pathogen-associated-molecular-patterns (MAMPs/PAMPs) activate the innate immune system through pattern-recognition-receptors (PPR) resulting in an inflammatory response in epithelial cells. (C) As disease progresses, bacteria were shown to seed together with tumour cells to other organs. (D) Genotoxic bacteria produce toxins such as Colibactin, cytolethal distending toxin (CDT) and typhoid toxin (TT) or hydroxyl radicals (H–O) and induce DNA damage and may serve as the initiating event of a malignant transformation. pks, polyketide-nonribosomal peptide synthase operon. (E,F) Dysregulated microbiota can interact directly with epithelial and immune cells and activate CRC-related pathways, such as phosphatidylinositol-3-kinase (PI3K) and Wnt, involved in proliferation and cell survival (E) thereby kickstarting cellular transformation. Additionally, some genotoxins can also upregulate signal transducer and activator of transcription 3 (STAT3) pathway which leads to proliferation and T cell activation and can thereby elicit a Th17 immune response (F). ROS, reactive oxygen species; ETBF, enterotoxigenic Bacteroides fragilis; BFT, Bacteroides fragilis toxin. (G) Accumulation of certain bacteria strains (biofilm formation) can be detected at sites of both normal and tumour tissue which can disrupt the epithelial barrier. (H,I) Conventional cancer therapy (radiotherapy and chemotherapy) efficiencies can be modulated by the commensal intestinal bacteria and fungi and the resulting side effects can be, attenuated. Bacterial metabolism of chemotherapeutic drugs impacts both the efficiency and the development of side effects from therapy (H). While bacteria can enhance the effects of radiotherapy, fungi hamper its efficiency (I). (J) Gut microbiota can be modulated to halt tumour progression and kill malignant cells, directly, by loading bacteria with cytotoxic cargos, such as P8 or myrosinase, or, indirectly, by stimulating immune cells. (K) Immune checkpoint blockade (ICB) drugs are greatly influenced by bacteria (and fungi). The presence of a given bacterial strain can increase therapy efficiency by direct stimulation of immune cells or by production of intermediate metabolites. Dysbiosis can also impair therapy efficiency and at the same time lead to therapy-related toxicity events resulting from the treatment. The presence of a hypermutated phenotype as seen in microsatellite instable (MSI) tumours leads to the generation of neoantigens at the tumour cell surface that are associated with better ICB therapy outcomes, which can additionally be influenced by the gut microbiota. The presence of a dysbiotic microbiota can inhibit the effects of ICB. (L) Another way to stop tumour progression could be by targeting harmful tumour-promoting bacterial strains with highly specific (designed) bacteriophages.
